Possible Homo sapiens genes, matched automatically to the figure's text: CTNNB1, CCND1, HDAC3, APC, DKK1, SFRP2, SFRP5, LRP6, LRP5

Caption: Schematic representation of the interplay between peroxisome proliferator-activated receptor γ (PPARγ) and the Wingless and Int-1 (WNT) signaling pathways during vascular calcification (VC) with a focus on the osteochondrogenic transition of synthetic vascular smooth muscle cells (VSMC). (A) Several mechanisms may inhibit PPARγ signaling during atherogenesis. First, ligand-bound PPARγ may sequester β-catenin, leading to the proteasomal degradation of this complex. As a result, a high activation of the WNT/β-catenin pathway could reduce PPARγ availability and vice versa. Second, WNT/β-catenin signaling induces the transcription of Cyclin D1, which promotes the recruitment of Histone deacetylase 3 (HDAC3) to PPARγ, inducing deacetylation, consequently, reducing the transcriptional activity of PPARγ. (B) Various naturally occurring compounds such as polyunsaturated fatty acids like eicosapentaenoic acid (EPA) and the ginsenoside Rb1 (GRb1), as well as synthetic compounds like Thiazolidines (TZD), can directly activate PPARγ. Upon activation, PPARγ interacts with retinoid-x-receptors (RXR) to induce the transcription of target genes. PPARγ may dimmish WNT/β-catenin signaling through the activation of glycogen synthase kinase-three-β (GSK3β)—an essential part of the β-catenin destruction complex. Moreover, PPARγ induces the transcription of WNT scavengers like secreted frizzled-related protein 2 and 5 (sFRP2/5), as well as secreted α-Klotho (α-sKlotho), which results in an inhibition of SOX9 and RUNX2 by scavenging WNT ligands such as WNT5a and WNT3a. The binding of dickkopf-1 (DKK1), another transcriptional target of PPARγ, to lipoprotein receptor-related protein 5 or 6 (LRP5/6) leads to a complex formation with the Kremen receptor (Kre), followed by its internalization and degradation, ultimately inhibiting Wnt/β-catenin signal transduction.
Paper: The Interplay of WNT and PPARγ Signaling in Vascular Calcification. Stefan Reinhold, et al. Cells. 2020 Dec;9(12):2658. PMC7763279, F3
Pathway figure: Interplay of WNT and PPARG Signaling in Vascular Calcification
